2-C-methyl-D-erythritol 2,4-cyclodiphosphate synthase (ispF, b2746, UniProt P62617); also called MECDP-synthase, MECPS

Organism: Escherichia coli K-12 MG1655
EC: 4.6.1.12
General function: Involved in 2-C-methyl-D-erythritol 2,4-cyclodiphosphate synthase activity
Specific function: Converts 4-diphosphocytidyl-2-C-methyl-D-erythritol 2- phosphate into 2-C-methyl-D-erythritol 2,4-cyclodiphosphate (MECDP) and CMP. Also converts 4-diphosphocytidyl-2-C-methyl-D- erythritol into 2-C-methyl-D-erythritol 3,4-cyclophosphate and CMP

Reactions:
2-phospho-4-(cytidine 5'-diphospho)-2-C-methyl-D-erythritol + 2-Phospho-4-(cytidine 5'-diphospho)-2-C-methyl-D-erythritol => Cytidine monophosphate + 2-C-Methyl-D-erythritol-2,4-cyclodiphosphate
2-Phospho-4-(cytidine 5'-diphospho)-2-C-methyl-D-erythritol => 2-C-Methyl-D-erythritol 2,4-cyclodiphosphate + Cytidine monophosphate

Pathways:
Operon: cytidyl pyrophosphate biosynthesis of isoprenoids (PW000988); Secondary metabolites: isoprenoid biosynthesis (nonmevalonate pathway) (PW000975); Secondary metabolites: methylerythritol phosphate and polyisoprenoid biosynthesis (PW000958)

Metabolites:
2-C-Methyl-D-erythritol 2,4-cyclodiphosphate; 2-C-Methyl-D-erythritol-2,4-cyclodiphosphate; 2-Phospho-4-(cytidine 5'-diphospho)-2-C-methyl-D-erythritol; Cytidine monophosphate

Gene Ontology:
Function: 2-C-methyl-D-erythritol 2,4-cyclodiphosphate synthase activity; catalytic activity; lyase activity; phosphorus-oxygen lyase activity
Process: cellular lipid metabolic process; isoprenoid metabolic process; lipid metabolic process; metabolic process; primary metabolic process; terpenoid biosynthetic process; terpenoid metabolic process

References:
PMID 9278503, PMID 10493123, PMID 16738553, PMID 10694574, PMID 11997478, PMID 7928962, PMID 11786530, PMID 11829504